# Inner medullary AKAP-signaling complex

Organism: Rattus norvegicus
Source: CORUM
Cell line: IMCD (inner medullary collecting duct) endosomes
Purification: affinity chromatography technologies
Reference: PMID 11592953

The 75- to 90-kDa putative AKAP protein(s) reported on here awaits further characterization to determine whether it is a novel member of the AKAP family or represents a member of the AKAP-KL (expressed in kidney and lung) family of proteins, as reported. For annotation of the complex AKAP-KL (Akap2) was used.Since the authors did not specify PKA type II regulatory subunit RII, we used Prkar2a.Since the authors did not specify PP2B catalytic subunit, we used Prkar2a.

Subunits (4):
- Palm2akap2 (PALM2 and AKAP2 fusion): A-kinase anchor protein 2
- Prkcz (protein kinase C, zeta): Protein kinase C zeta type
- Prkar2a (protein kinase cAMP-dependent type II regulatory subunit alpha): cAMP-dependent protein kinase type II-alpha regulatory subunit
- Ppp3ca (protein phosphatase 3 catalytic subunit alpha): Serine/threonine-protein phosphatase 2B catalytic subunit alpha isoform

Functions: intracellular protein transport; protein targeting; protein transport; protein phosphorylation; protein dephosphorylation; endosome
